(R)-pantothenate biosynthesis in Thermobifida fusca (strain YX)

Class: Cofactor biosynthesis

Sub-pathway: (R)-pantoate from 3-methyl-2-oxobutanoate
Step 1 of 2: 3-methyl-2-oxobutanoate hydroxymethyltransferase, gene panB (Tfu_0981), UniProt Q47R98, EC 2.1.2.11
  (6R)-5,10-methylene-5,6,7,8-tetrahydrofolate + 3-methyl-2-oxobutanoate + H2O = 2-dehydropantoate + (6S)-5,6,7,8-tetrahydrofolate [RHEA:11824]
  Cofactors: Mg(2+)
  Location: Cytoplasm
  Function: Catalyzes the reversible reaction in which hydroxymethyl group from 5,10-methylenetetrahydrofolate is transferred onto alpha-ketoisovalerate to form ketopantoate.
  Evidence for the pathway: by sequence model

Sub-pathway: beta-alanine from L-aspartate
Step 1 of 1: Aspartate 1-decarboxylase, gene panD (Tfu_1862), UniProt Q47NS4, EC 4.1.1.11
  L-aspartate + H(+) = beta-alanine + CO2 [RHEA:19497]
  Cofactors: pyruvate
  Location: Cytoplasm
  Evidence for the pathway: by sequence model

Sub-pathway: (R)-pantothenate from (R)-pantoate and beta-alanine
Step 1 of 1: Pantothenate synthetase, gene panC (Tfu_2884), UniProt Q47KV5, EC 6.3.2.1
  (R)-pantoate + beta-alanine + ATP = (R)-pantothenate + AMP + diphosphate + H(+) [RHEA:10912]
  Location: Cytoplasm
  Function: Catalyzes the condensation of pantoate with beta-alanine in an ATP-dependent reaction via a pantoyl-adenylate intermediate.
  Evidence for the pathway: by sequence model
